Nemiralisib succinate (USAN)
KEGG drug D11354

Properties
  Formula: (C26H28N6O)2. C4H6O4
  Exact mass: 998.4915
  Mol weight: 999.17

Efficacy
  Antiasthmatic, Anti-inflammatory, Phosphatidylinositol 3-kinase inhibitor

Targets
  PIK3CD

Pathways of the targets
  Chemokine signaling pathway (hsa04062)
  PI3K-Akt signaling pathway (hsa04151)

Class
  Antineoplastic
  DG03139  PI3K inhibitor

Classification
  Drug groups > Antineoplastic > DG03139  PI3K inhibitor > DG02995  Nemiralisib
  Target-based classification of drugs > Enzymes > Transferases (EC2) > Phosphotransferase > PIK3CD

Comment
  Treatment of COPD and asthma
  Chemical structure group: DG02995

Cross-references
  CAS: 1364799-98-3
  PubChem: 384585332
